# russellysin
EC 3.4.24.58
Class: Hydrolases > Acting on peptide bonds (peptidases) > Metalloendopeptidases
Also called: Russell's viper venom factor X activator; RVV-X; blood-coagulation factor X activating enzyme; metalloproteinase RVV-x; Vipera russelli proteinase; Russell's viper blood coagulation factor X activator; RVV-V

## Reaction
Specifically activates several components of the blood clotting system, including coagulation factor X, coagulation factor IX and protein C by cleavage of -Arg! bonds. Has no action on insulin B chain

## Comment
This enzyme from the venom of Russell's viper (Vipera russelli) of 79 kDa comprises a heavy (59 kDa) and a heterogeneous light (18-21 kDa) chain. Contains Ca2+ and Zn2+. The heavy chain contains the zinc-binding endopeptidase domain and a disintegrin. In peptidase family M12 (astacin family)

## Orthologs
russellysin (K20748)

## History
EC 3.4.24.58 created 1993

## References
Furie BC and Furie B. Coagulant protein of Russell's viper venom. Methods Enzymol 45:191-205 (1976) PMID:1011991
Lindquist PA et al. Activation of bovine factor IX (Christmas factor) by factor XIa (activated plasma thromboplastin antecedent) and a protease from Russell's viper venom. J Biol Chem 253:1902-9 (1978) PMID:632245
Takeya H et al. Coagulation factor X activating enzyme from Russell's viper venom (RVV-X). A novel metalloproteinase with disintegrin (platelet aggregation inhibitor)-like and C-type lectin-like domains. J Biol Chem 267:14109-17 (1992) PMID:1629211
